MNXR131069: glucose 1-dehydrogenase [NAD(P)(+)]

Reaction: NADH (MNXM10) + 6-deoxy-D-glucono-1,5-lactone (MNXM166630) + H(+) (MNXM1) = D-quinovose (MNXM1105805) + NAD(+) (MNXM8)
Mass and charge balanced.
EC numbers: 1.1.1.47 (glucose 1-dehydrogenase [NAD(P)(+)])

The same reaction in each source database:
- SABIO-RK 12090: NAD+ + 6-Deoxy-D-glucose = NADH + H+ + 6-Deoxy-D-glucono-1,5-lactone
